Organism: Bacillus velezensis (strain DSM 23117 / BGSC 10A6 / LMG 26770 / FZB42) (Bacillus amyloliquefaciens subsp. plantarum)

Sub-pathway: 5-aminolevulinate from L-glutamyl-tRNA(Glu)
Step 1 of 2: Glutamyl-tRNA reductase, gene hemA (RBAM_025230), UniProt A7Z7A7, EC 1.2.1.70
  (S)-4-amino-5-oxopentanoate + tRNA(Glu) + NADP(+) = L-glutamyl-tRNA(Glu) + NADPH + H(+) [RHEA:12344]
  Function: Catalyzes the NADPH-dependent reduction of glutamyl-tRNA(Glu) to glutamate 1-semialdehyde (GSA).
  Evidence for the pathway: by sequence model
Step 2 of 2: Glutamate-1-semialdehyde 2,1-aminomutase 1, gene hemL1 (RBAM_008800), UniProt A7Z2N8, EC 5.4.3.8
  (S)-4-amino-5-oxopentanoate = 5-aminolevulinate [RHEA:14265]
  Cofactors: pyridoxal 5'-phosphate
  Location: Cytoplasm
  Evidence for the pathway: by sequence model
Step 2 of 2: Glutamate-1-semialdehyde 2,1-aminomutase 2, gene hemL2 (RBAM_025180), UniProt A7Z7A2, EC 5.4.3.8
  (S)-4-amino-5-oxopentanoate = 5-aminolevulinate [RHEA:14265]
  Cofactors: pyridoxal 5'-phosphate
  Location: Cytoplasm
  Evidence for the pathway: by sequence model

Sub-pathway: coproporphyrinogen-III from 5-aminolevulinate
Step 2 of 4: Porphobilinogen deaminase, gene hemC (RBAM_025210), UniProt A7Z7A5, EC 2.5.1.61
  4 porphobilinogen + H2O = hydroxymethylbilane + 4 NH4(+) [RHEA:13185]
  Cofactors: dipyrromethane
  Function: Tetrapolymerization of the monopyrrole PBG into the hydroxymethylbilane pre-uroporphyrinogen in several discrete steps.
  Evidence for the pathway: by sequence model
Step 4 of 4: Uroporphyrinogen decarboxylase, gene hemE (RBAM_010350), UniProt A7Z323, EC 4.1.1.37
  uroporphyrinogen III + 4 H(+) = coproporphyrinogen III + 4 CO2 [RHEA:19865]
  Location: Cytoplasm
  Function: Catalyzes the decarboxylation of four acetate groups of uroporphyrinogen-III to yield coproporphyrinogen-III.
  Evidence for the pathway: by sequence model

Pathway: protoporphyrin-IX biosynthesis (porphyrin-containing compound metabolism) in Bacillus velezensis (strain DSM 23117 / BGSC 10A6 / LMG 26770 / FZB42) (Bacillus amyloliquefaciens subsp. plantarum).
